Phospholipid metabolism in Prochlorococcus marinus (strain MIT 9301)

Class: Lipid metabolism

Member: Glycerol-3-phosphate acyltransferase, gene plsY (P9301_15131), UniProt A3PEG1, EC 2.3.1.275
  an acyl phosphate + sn-glycerol 3-phosphate = a 1-acyl-sn-glycero-3-phosphate + phosphate [RHEA:34075]
  Location: Cell inner membrane; Multi-pass membrane protein
  Evidence for the pathway: by sequence model
